Caption: Trans fatty acids affect immune pathway through the microbiota-gut-brain axis (MGBA). IL-1β, interleukin-1β; IL-6, interleukin 6; IL-17 receptor, Interleukin-17 receptor; TNF-α, tumor necrosis factor α; 5-HT, 5-hydroxytryptamine; GABA, γ-aminobutyric acid; NF-kB, nuclear factor - kappa B; T cell, T lymphocyte
Paper: The impact of trans fatty acids on ADHD in relation to the gut microbiome. Nianyang He, et al. Front Nutr. 2025 Nov 19;12(NA). PMC12673567, F2
Pathway figure: Trans fatty acids affect immune pathway through the microbiota-gut-brain axis (MGBA)
